MNXR136253: anteisopentadecanoyl-Diacylglycerol kinase

Reaction: ATP + 1,2-Dianteisopentadecanoyl-sn-glycerol = ADP + 1,2-dianteisopentadecanoyl-sn-glycerol 3-phosphate
Not balanced or not checked.
Compounds:
- ATP (MNXM3; chebi:30616), C10H12N5O13P3, charge -4, SMILES NC1=NC=NC2=C1N=CN2[C@@H]1O[C@H](COP(=O)([O-])OP(=O)([O-])OP(=O)([O-])[O-])[C@@H](O)[C@H]1O
- 1,2-Dianteisopentadecanoyl-sn-glycerol (MNXM7957; seedM:cpd15705)
- ADP (MNXM40333; chebi:456216), C10H12N5O10P2, charge -3, SMILES NC1=NC=NC2=C1N=CN2[C@@H]1O[C@H](COP(=O)([O-])OP(=O)([O-])[O-])[C@@H](O)[C@H]1O
- 1,2-dianteisopentadecanoyl-sn-glycerol 3-phosphate (MNXM6574; seedM:cpd15681)
EC numbers: 2.7.1.107 (diacylglycerol kinase (ATP))

The same reaction in each source database:
- ModelSEED rxn10257 (anteisopentadecanoyl-Diacylglycerol kinase): ATP + 1,2-Dianteisopentadecanoyl-sn-glycerol = ADP + 1,2-dianteisopentadecanoyl-sn-glycerol 3-phosphate
